Organism: Homo sapiens
Source: CORUM
Cell line: Sf9 cells
Purification: coimmunoprecipitation
Reference: PMID 25733868

Subunits (3):
- GNGT1 (G protein subunit gamma transducin 1): Guanine nucleotide-binding protein G(T) subunit gamma-T1
- GNAI1 (G protein subunit alpha i1): Guanine nucleotide-binding protein G(i) subunit alpha-1
- GNB3 (G protein subunit beta 3): Guanine nucleotide-binding protein G(I)/G(S)/G(T) subunit beta-3

Complex: Heterotrimeric G protein complex (GNAI1, GNB3, GNGT1)
Synonyms: GNAI1-GNB3-GNGT1 complex; G protein alpha-beta-gamma trimer; G-protein alphai1-beta3-gamma1
Functions: heterotrimeric G-protein complex; signal transduction; regulation of G protein-coupled receptor signaling pathway
